Mitochondrial dynamics in cancer
Mitochondrial Dysfunction Pathway Networks and Mitochondrial Dynamics in the Pathogenesis of Pituitary Adenomas. Na Li, et al. Front Endocrinol (Lausanne). 2019;10:690. PMC6794370, F7

Mitochondrial dynamics in cancer. Cycles of fission and fusion are crucial for various cellular processes such as apoptosis, energy metabolism, cell cycle, ROS, immunity, mitophagy, and mitochondrial quality control.

Possible Homo sapiens genes, matched automatically to the figure's text: OPA1, MFN1, MIEF1, MFF, FIS1, MIEF2, MFN2
Possible Mus musculus genes, matched automatically to the figure's text: Opa1, Mfn1, Mief1, Mff, Fis1, Mief2, Mfn2
